Pathway figure: Analysis of physiological characteristics and gene co-expression networks in Medicago sativa roots under low-temperature stress
Paper: Analysis of physiological characteristics and gene co-expression networks in Medicago sativa roots under low-temperature stress. Xiaolong Wang, et al. Front Plant Sci. 2025;16(NA). PMC12415042, F7
Candidate Homo sapiens genes, from OCR of the figure and alias matching: CAT

Caption: Pathways related to the regulation of DEGs in areas, including “plant hormone signal transduction”, “glutathione metabolism”, “MAPK signaling pathway”, “arginine and proline metabolism”, and “phenylpropanoid biosynthesis”
